Increase, Myocardial and vascular structural remodeling leads to Increase, Blood pressure
Key event relationship 3826, AOP-Wiki
Upstream event: Increase, Myocardial and vascular structural remodeling
Downstream event: Increase, Blood pressure

Part of:
- Binding and activation of AhR lead to cardiovascular aging (AOP 645)